ModelSEED biochemistry: compounds

Cadusafos (cpd19659): formula C10H23O2PS2, charge 0, mass 270.0; SMILES CCOP(=O)(SC(C)CC)SC(C)CC; InChIKey KXRPCFINVWWFHQ-UHFFFAOYSA-N; synonyms O-ethyl S,S-bis(butan-2-yl) phosphorodithioate; O-ethyl S,S-bis(1-methylpropyl) dithiophosphate; ebufos; KEGG C18395; MetaCyc CPD-22346; reaction: H2O + Cadusafos <=> H+ + Ethanol + bis(sec-butylsulfanyl)phosphinate (rxn60401)
Methyridine (cpd19660): formula C8H11NO, charge 0, mass 137.0; SMILES COCCc1ccccn1; InChIKey QRBVCAWHUSTDOT-UHFFFAOYSA-N; KEGG C18396
Cyanophos (cpd19661): formula C9H10NO3PS, charge 0, mass 243.0; SMILES COP(=S)(OC)Oc1ccc(C#N)cc1; InChIKey SCKHCCSZFPSHGR-UHFFFAOYSA-N; synonyms O-4-cyanophenyl O,O-dimethyl phosphorothioate; KEGG C18397; MetaCyc CPD-8968
Dichlofenthion (cpd19662): formula C10H13Cl2O3PS, charge 0, mass 314.0; SMILES CCOP(=S)(OCC)Oc1ccc(Cl)cc1Cl; InChIKey WGOWCPGHOCIHBW-UHFFFAOYSA-N; KEGG C18398
Ethephon (cpd19663): formula C2H5ClO3P, charge -1, mass 144.0; SMILES O=P([O-])(O)CCCl; InChIKey UDPGUMQDCGORJQ-UHFFFAOYSA-M; synonyms 2-CEPA; 2-chloroethylphosphonate; 2-chloroethylphosphonic acid; ethephone; KEGG C18399; MetaCyc CPD-6941
Disulfoton (cpd19664): formula C8H19O2PS3, charge 0, mass 274.0; SMILES CCOP(=S)(OCC)SCCSCC; InChIKey DOFZAZXDOSGAJZ-UHFFFAOYSA-N; synonyms Ethylthiometon; KEGG C18400
Fosetyl (cpd19665): formula C2H6O3P, charge -1, mass 110.0; SMILES CCO[PH](=O)[O-]; InChIKey VUERQRKTYBIULR-UHFFFAOYSA-M; KEGG C18401
Fosthiazate (cpd19666): formula C9H18NO3PS2, charge 0, mass 283.0; SMILES CCOP(=O)(SC(C)CC)N1CCSC1=O; InChIKey DUFVKSUJRWYZQP-UHFFFAOYSA-N; KEGG C18402
Pirimiphos-methyl (cpd19667): formula C11H20N3O3PS, charge 0, mass 305.0; SMILES CCN(CC)c1nc(C)cc(OP(=S)(OC)OC)n1; InChIKey QHOQHJPRIBSPCY-UHFFFAOYSA-N; synonyms Pirimiphosmethyl; KEGG C18403
Profenofos (cpd19668): formula C11H15BrClO3PS, charge 0, mass 373.0; SMILES CCCSP(=O)(OCC)Oc1ccc(Br)cc1Cl; InChIKey QYMMJNLHFKGANY-UHFFFAOYSA-N; KEGG C18404
Prothiofos (cpd19669): formula C11H15Cl2O2PS2, charge 0, mass 344.0; SMILES CCCSP(=S)(OCC)Oc1ccc(Cl)cc1Cl; InChIKey FITIWKDOCAUBQD-UHFFFAOYSA-N; KEGG C18405
Pyraclofos (cpd19670): formula C14H18ClN2O3PS, charge 0, mass 360.0; SMILES CCCSP(=O)(OCC)Oc1cnn(-c2ccc(Cl)cc2)c1; InChIKey QHGVXILFMXYDRS-UHFFFAOYSA-N; KEGG C18406
Tolclofos-methyl (cpd19671): formula C9H11Cl2O3PS, charge 0, mass 300.0; SMILES COP(=S)(OC)Oc1c(Cl)cc(C)cc1Cl; InChIKey OBZIQQJJIKNWNO-UHFFFAOYSA-N; KEGG C18407
Acrinathrin (cpd19672): formula C26H21F6NO5, charge 0, mass 541.0; SMILES CC1(C)[C@H](C(=O)O[C@H](C#N)c2cccc(Oc3ccccc3)c2)[C@@H]1/C=C\C(=O)OC(C(F)(F)F)C(F)(F)F; InChIKey YLFSVIMMRPNPFK-WEQBUNFVSA-N; KEGG C18408
Cycloprothrin (cpd19673): formula C26H21Cl2NO4, charge 0, mass 481.0; SMILES CCOc1ccc(C2(C(=O)OC(C#N)c3cccc(Oc4ccccc4)c3)CC2(Cl)Cl)cc1; InChIKey CGTWCAVZZBLHQH-UHFFFAOYSA-N; KEGG C18409
Etofenprox (cpd19674): formula C25H28O3, charge 0, mass 376.0; SMILES CCOc1ccc(C(C)(C)COCc2cccc(Oc3ccccc3)c2)cc1; InChIKey YREQHYQNNWYQCJ-UHFFFAOYSA-N; KEGG C18410
Fenpropathrin (cpd19675): formula C22H23NO3, charge 0, mass 349.0; SMILES CC1(C)C(C(=O)OC(C#N)c2cccc(Oc3ccccc3)c2)C1(C)C; InChIKey XQUXKZZNEFRCAW-UHFFFAOYSA-N; KEGG C18411
Silafluofen (cpd19676): formula C25H29FO2Si, charge 0, mass 408.0; SMILES CCOc1ccc([Si](C)(C)CCCc2ccc(F)c(Oc3ccccc3)c2)cc1; InChIKey HPYNBECUCCGGPA-UHFFFAOYSA-N; KEGG C18412
Tralomethrin (cpd19677): formula C22H19Br4NO3, charge 0, mass 665.0; SMILES CC1(C)C(C(=O)OC(C#N)c2cccc(Oc3ccccc3)c2)C1C(Br)C(Br)(Br)Br; InChIKey YWSCPYYRJXKUDB-UHFFFAOYSA-N; KEGG C18413
Alanycarb (cpd19678): formula C17H25N3O4S2, charge 0, mass 399.0; SMILES CCOC(=O)CCN(Cc1ccccc1)SN(C)C(=O)O/N=C(/C)SC; InChIKey GMAUQNJOSOMMHI-JXAWBTAJSA-N; KEGG C18414
Benthiavalicarb isopropyl (cpd19679): formula C18H24FN3O3S, charge 0, mass 381.0; SMILES CC(C)OC(=O)N[C@H](C(=O)N[C@H](C)c1nc2ccc(F)cc2s1)C(C)C; InChIKey USRKFGIXLGKMKU-ABAIWWIYSA-N; KEGG C18415
Carbosulfan (cpd19680): formula C20H32N2O3S, charge 0, mass 380.0; SMILES CCCCN(CCCC)SN(C)C(=O)Oc1cccc2c1OC(C)(C)C2; InChIKey JLQUFIHWVLZVTJ-UHFFFAOYSA-N; KEGG C18416
Desmedipham (cpd19681): formula C16H16N2O4, charge 0, mass 300.0; SMILES CCOC(=O)Nc1cccc(OC(=O)Nc2ccccc2)c1; InChIKey WZJZMXBKUWKXTQ-UHFFFAOYSA-N; KEGG C18417
Isoprocarb (cpd19682): formula C11H15NO2, charge 0, mass 193.0; SMILES CNC(=O)Oc1ccccc1C(C)C; InChIKey QBSJMKIUCUGGNG-UHFFFAOYSA-N; synonyms 2-(1-m qethylethyl)phenyl methylcarbamate; 2-(1-methylethyl)phenol methylcarbamate; 2-(propan-2-yl)phenyl methylcarbamate; 2-isopropylphenyl methylcarbamate; N-methyl-2-isopropylphenylcarbam; o-cumenyl methylcarbamate; o-isopropylphenol methylcarbamate; KEGG C18418; MetaCyc CPD-24541; reaction: H2O + H+ + Isoprocarb => CO2 + Methanamine + 1-hydroxy-2-isopropylbenzene (rxn58916)
Oxamyl (cpd19683): formula C7H13N3O3S, charge 0, mass 219.0; SMILES CNC(=O)O/N=C(\SC)C(=O)N(C)C; InChIKey KZAUOCCYDRDERY-UITAMQMPSA-N; synonyms 2-(dimethylamino)-N-(((methylamino)carbonyl)oxy)-2-oxoethanimidothioic acid methyl ester; dioxamyl; methyl 2-(dimethylamino)-N-(methylcarbamoyloxy)-2-oxoethanimidothioate; KEGG C18419; MetaCyc CPD-24539; reaction: H2O + H+ + Oxamyl => CO2 + Methanamine + (2Z)-2-(hydroxyimino)-N,N-dimethyl-2-(methylsulfanyl)acetamide (rxn58545)
Phenmedipham (cpd19684): formula C16H16N2O4, charge 0, mass 300.0; SMILES COC(=O)Nc1cccc(OC(=O)Nc2cccc(C)c2)c1; InChIKey IDOWTHOLJBTAFI-UHFFFAOYSA-N; KEGG C18420
Propamocarb hydrochloride (cpd19685): formula C9H21ClN2O2, charge 0; SMILES CCCOC(=O)NCCC[NH+](C)C.[Cl-]; InChIKey MKIMSXGUTQTKJU-UHFFFAOYSA-N; KEGG C18421
Pyributicarb (cpd19686): formula C18H22N2O2S, charge 0, mass 330.0; SMILES COc1cccc(N(C)C(=S)Oc2cccc(C(C)(C)C)c2)n1; InChIKey VTRWMTJQBQJKQH-UHFFFAOYSA-N; KEGG C18422
Thiodicarb (cpd19687): formula C10H18N4O4S3, charge 0, mass 354.0; SMILES CS/C(C)=N\OC(=O)N(C)SN(C)C(=O)O/N=C(/C)SC; InChIKey XDOTVMNBCQVZKG-OXAWKVHCSA-N; KEGG C18423
Metam-sodium (cpd19688): formula C2H4NNaS2, charge 0; SMILES CNC(=S)[S-].[Na+]; InChIKey AFCCDDWKHLHPDF-UHFFFAOYSA-M; synonyms Carbam; KEGG C18424
Cumyluron (cpd19689): formula C17H19ClN2O, charge 0, mass 302.0; SMILES CC(C)(NC(=O)NCc1ccccc1Cl)c1ccccc1; InChIKey VYNOULHXXDFBLU-UHFFFAOYSA-N; KEGG C18425
Chlorfluazuron (cpd19690): formula C20H9Cl3F5N3O3, charge 0, mass 539.0; SMILES O=C(NC(=O)c1c(F)cccc1F)Nc1cc(Cl)c(Oc2ncc(C(F)(F)F)cc2Cl)c(Cl)c1; InChIKey UISUNVFOGSJSKD-UHFFFAOYSA-N; KEGG C18426
Daimuron (cpd19691): formula C17H20N2O, charge 0, mass 268.0; SMILES Cc1ccc(NC(=O)NC(C)(C)c2ccccc2)cc1; InChIKey NNYRZQHKCHEXSD-UHFFFAOYSA-N; KEGG C18427
Flucetosulfuron (cpd19693): formula C18H21FN5O8S, charge -1, mass 487.0; SMILES COCC(=O)OC(c1ncccc1S(=O)(=O)[N-]C(=O)Nc1nc(OC)cc(OC)n1)C(C)F; InChIKey FICWGWVVIRLNRB-UHFFFAOYSA-M; KEGG C18429
Flufenoxuron (cpd19694): formula C21H11ClF6N2O3, charge 0, mass 488.0; SMILES O=C(NC(=O)c1c(F)cccc1F)Nc1ccc(Oc2ccc(C(F)(F)F)cc2Cl)cc1F; InChIKey RYLHNOVXKPXDIP-UHFFFAOYSA-N; KEGG C18430
Iodosulfuron-methyl-sodium (cpd19695): formula C14H13IN5NaO6S, charge 0; SMILES COC(=O)c1ccc(I)cc1S(=O)(=O)N=C([O-])Nc1nc(C)nc(OC)n1.[Na+]; InChIKey JUJFQMPKBJPSFZ-UHFFFAOYSA-M; synonyms Iodosulfuron-methyl sodium salt; KEGG C18431
Isouron (cpd19696): formula C10H17N3O2, charge 0, mass 211.0; SMILES CN(C)C(=O)Nc1cc(C(C)(C)C)on1; InChIKey JLLJHQLUZAKJFH-UHFFFAOYSA-N; KEGG C18432
Karbutilate (cpd19697): formula C14H21N3O3, charge 0, mass 279.0; SMILES CN(C)C(=O)Nc1cccc(NC(=O)OC(C)(C)C)c1; InChIKey UQVYUTAMNICZNI-UHFFFAOYSA-N; KEGG C18433
Lufenuron (cpd19698): formula C17H8Cl2F8N2O3, charge 0, mass 510.0; SMILES O=C(NC(=O)c1c(F)cccc1F)Nc1cc(Cl)c(OC(F)(F)C(F)C(F)(F)F)cc1Cl; InChIKey PWPJGUXAGUPAHP-UHFFFAOYSA-N; KEGG C18434
Siduron (cpd19699): formula C14H20N2O, charge 0, mass 232.0; SMILES CC1CCCCC1NC(=O)Nc1ccccc1; InChIKey JXVIIQLNUPXOII-UHFFFAOYSA-N; KEGG C18435
Tebuthiuron (cpd19700): formula C9H16N4OS, charge 0, mass 228.0; SMILES CNC(=O)N(C)c1nnc(C(C)(C)C)s1; InChIKey HBPDKDSFLXWOAE-UHFFFAOYSA-N; KEGG C18436
Teflubenzuron (cpd19701): formula C14H6Cl2F4N2O2, charge 0, mass 380.0; SMILES O=C(NC(=O)c1c(F)cccc1F)Nc1cc(Cl)c(F)c(Cl)c1F; InChIKey CJDWRQLODFKPEL-UHFFFAOYSA-N; KEGG C18437
Azimsulfuron (cpd19702): formula C13H15N10O5S, charge -1, mass 424.0; SMILES COc1cc(OC)nc(NC(=O)[N-]S(=O)(=O)c2c(-c3nnn(C)n3)cnn2C)n1; InChIKey MAHPNPYYQAIOJN-UHFFFAOYSA-M; KEGG C18438
Cyclosulfamuron (cpd19703): formula C17H18N5O6S, charge -1, mass 421.0; SMILES COc1cc(OC)nc(NC(=O)[N-]S(=O)(=O)Nc2ccccc2C(=O)C2CC2)n1; InChIKey IHBQHUGCFBWSJC-UHFFFAOYSA-M; KEGG C18439
Ethoxysulfuron (cpd19704): formula C15H17N4O7S, charge -1, mass 398.0; SMILES CCOc1ccccc1OS(=O)(=O)[N-]C(=O)Nc1nc(OC)cc(OC)n1; InChIKey UWVKRNOCDUPIDM-UHFFFAOYSA-M; KEGG C18440
Flazasulfuron (cpd19705): formula C13H11F3N5O5S, charge -1, mass 407.0; SMILES COc1cc(OC)nc(NC(=O)[N-]S(=O)(=O)c2ncccc2C(F)(F)F)n1; InChIKey HWATZEJQIXKWQS-UHFFFAOYSA-M; KEGG C18441
Halosulfuron-methyl (cpd19706): formula C13H14ClN6O7S, charge -1, mass 434.0; SMILES COC(=O)c1c(Cl)nn(C)c1S(=O)(=O)[N-]C(=O)Nc1nc(OC)cc(OC)n1; InChIKey FMGZEUWROYGLAY-UHFFFAOYSA-M; KEGG C18442
Imazosulfuron (cpd19707): formula C14H12ClN6O5S, charge -1, mass 412.0; SMILES COc1cc(OC)nc(NC(=O)[N-]S(=O)(=O)c2c(Cl)nc3ccccn23)n1; InChIKey NAGRVUXEKKZNHT-UHFFFAOYSA-M; KEGG C18443
Pyrazosulfuron-ethyl (cpd19708): formula C14H17N6O7S, charge -1, mass 414.0; SMILES CCOC(=O)c1cnn(C)c1S(=O)(=O)[N-]C(=O)Nc1nc(OC)cc(OC)n1; InChIKey BGNQYGRXEXDAIQ-UHFFFAOYSA-M; KEGG C18444
Chloropicrin (cpd19709): formula CCl3NO2, charge 0, mass 163.0; SMILES O=[N+]([O-])C(Cl)(Cl)Cl; InChIKey LFHISGNCFUNFFM-UHFFFAOYSA-N; KEGG C18445
Dienochlor (cpd19710): formula C10Cl10, charge 0, mass 470.0; SMILES ClC1=C(Cl)C(Cl)(C2(Cl)C(Cl)=C(Cl)C(Cl)=C2Cl)C(Cl)=C1Cl; InChIKey LWLJUMBEZJHXHV-UHFFFAOYSA-N; KEGG C18446
Methyl bromide (cpd19711): formula CH3Br, charge 0, mass 95.0; SMILES CBr; InChIKey GZUXJHMPEANEGY-UHFFFAOYSA-N; synonyms BROMOMETHANE; Brommethan; CH3Br; Embafume; MeBr; Methylbromid; Monobrommethan; bromomethane; KEGG C18447; MetaCyc CPD-12221; ChEBI 39275; reaction: S-Adenosyl-L-methionine + HBr <=> S-Adenosyl-homocysteine + Methyl bromide (rxn21592)
Methyl iodide (cpd19712): formula CH3I, charge 0, mass 142.0; SMILES CI; InChIKey INQOMBQAUSQDDS-UHFFFAOYSA-N; synonyms CH3I; Iodmethan; Jod-methan; MeI; Methyliodid; Methyljodid; Monoiodmethan; iodomethane; KEGG C18448; MetaCyc CPD-7676; ChEBI 39282; reaction: S-Adenosyl-L-methionine + I- <=> S-Adenosyl-homocysteine + Methyl iodide (rxn16364)
Amobam (cpd19713): formula C4H14N4S4, charge 0; SMILES S=C([S-])NCCNC(=S)[S-].[NH4+].[NH4+]; InChIKey FROZIYRKKUFAOC-UHFFFAOYSA-N; KEGG C18449
Propineb (cpd19714): formula C5H8N2S4Zn, charge 0; SMILES CC(C/N=C(\[S-])S)NC(=S)[S-].[Zn+2]; InChIKey KKMLIVYBGSAJPM-UHFFFAOYSA-L; KEGG C18450
Tetradifon (cpd19715): formula C12H6Cl4O2S, charge 0, mass 354.0; SMILES O=S(=O)(c1ccc(Cl)cc1)c1cc(Cl)c(Cl)cc1Cl; InChIKey MLGCXEBRWGEOQX-UHFFFAOYSA-N; KEGG C18451
Benfuresate (cpd19716): formula C12H16O4S, charge 0, mass 256.0; SMILES CCS(=O)(=O)Oc1ccc2c(c1)C(C)(C)CO2; InChIKey QGQSRQPXXMTJCM-UHFFFAOYSA-N; KEGG C18452
Bispyribac-sodium (cpd19717): formula C19H18N4NaO8, charge -1; SMILES COc1cc(OC)nc(Oc2cccc(Oc3nc(OC)cc(OC)n3)c2C(=O)[O-])n1.[NaH]; InChIKey MPOOECNQTZRJKI-UHFFFAOYSA-M; KEGG C18453
Chlorantraniliprole (cpd19718): formula C18H14BrCl2N5O2, charge 0, mass 482.0; SMILES CNC(=O)c1cc(Cl)cc(C)c1NC(=O)c1cc(Br)nn1-c1ncccc1Cl; InChIKey PSOVNZZNOMJUBI-UHFFFAOYSA-N; KEGG C18454
Chlorfenapyr (cpd19719): formula C15H11BrClF3N2O, charge 0, mass 407.0; SMILES CCOCn1c(-c2ccc(Cl)cc2)c(C#N)c(Br)c1C(F)(F)F; InChIKey CWFOCCVIPCEQCK-UHFFFAOYSA-N; KEGG C18455
Cyproconazole (cpd19720): formula C15H18ClN3O, charge 0, mass 291.0; SMILES CC(C1CC1)C(O)(Cn1cncn1)c1ccc(Cl)cc1; InChIKey UFNOUKDBUJZYDE-UHFFFAOYSA-N; KEGG C18456
Dazomet (cpd19721): formula C5H10N2S2, charge 0, mass 162.0; SMILES CN1CSC(=S)N(C)C1; InChIKey QAYICIQNSGETAS-UHFFFAOYSA-N; KEGG C18457
Diclomezine (cpd19722): formula C11H8Cl2N2O, charge 0, mass 254.0; SMILES Cc1c(Cl)cc(-c2ccc(=O)[nH]n2)cc1Cl; InChIKey UWQMKVBQKFHLCE-UHFFFAOYSA-N; KEGG C18458